Drug: Deserpidine (INN)
KEGG drug D08194
Also called: Halmonyl (TN)

[Properties]
- Formula: C32H38N2O8
- Exact mass: 578.2628
- Mol weight: 578.65
- Source: Rauwolfia canescens

[Efficacy]
- Antihypertensive

[Class]
- Cardiovascular agent
- DG01738  Centrally-acting antiadrenergic
- DG01737  Rauwolfia alkaloid

[Classification]
- Anatomical Therapeutic Chemical (ATC) classification > C CARDIOVASCULAR SYSTEM > C02 ANTIHYPERTENSIVES > C02A ANTIADRENERGIC AGENTS, CENTRALLY ACTING > C02AA Rauwolfia alkaloids > C02AA05 Deserpidine
- Drug groups > Cardiovascular agent > DG01738  Centrally-acting antiadrenergic > DG01737  Rauwolfia alkaloid

[Comment]
- Rauwolfia alkaloid
- Same as: C06541
- ATC code: C02AA05

[Cross-references]
- CAS: 131-01-1
- PubChem: 96024884
- ChEBI: 27478
- LigandBox: D08194
- J-GLOBAL: J10.010B
